Organism: Homo sapiens
Assembly: Heterohexamer

Components:
1. EED (Polycomb protein EED, UniProt O75530), 1 copy
2. RBBP4 (Histone-binding protein RBBP4, UniProt Q09028), 1 copy
3. SUZ12 (Polycomb protein SUZ12, UniProt Q15022), 1 copy
4. AEBP2 (Zinc finger protein AEBP2, UniProt Q6ZN18), 1 copy
5. EZH1 (Histone-lysine N-methyltransferase EZH1, UniProt Q92800), 1 copy
6. JARID2 (Protein Jumonji, UniProt Q92833), 1 copy

EC: 2.1.1.356
Rhea reactions: RHEA:60292
PDB structures: 7KTP, 7KSO, 7KSR
EMDB maps: EMD-23025, EMD-23024, EMD-23021
Evidence: physical interaction evidence used in manual assertion (ECO:0000353); wwpdb:7KSO
References: PMID 34680880, PMID 33514705

Complex: Polycomb repressive complex 2.2, EZH1-RBBP4 variant
Complex Portal accession: CPX-2330
Also called: ESC/E(Z) complex; PRC2.2 complex

Histone-lysine N-methyltransferase which trimethylates Lys-10 (H3K9me3) and Lys-28 on histone H3 (H3K27me3) leading to transcriptional silencing of genes critical for development and stem cell differentiation. Also mediates mono and dimethylation of H3K27. PRC2 is preferably targeted to CpG islands in cells. PRC2.2 preferentially mediates de novo repression of active genes.

Properties: The core of PRC2 is organized into an upper catalytic lobe comprised of EZH1/2, EED, and the C-terminus of SUZ12, and a lower regulatory lobe containing RBBP4/7 and the N-terminus of SUZ12. This core structure is conformationally flexible, AEBP2 acts to stabilize the upper catalytic lobe with respect to the lower regulatory lobe.

Gene Ontology: heterochromatin formation (GO:0031507); ESC/E(Z) complex (GO:0035098); histone methyltransferase activity (H3-K27 specific) (GO:0046976); nucleus (GO:0005634); negative regulation of transcription by RNA polymerase II (GO:0000122)